Text mining of the figure suggests these Homo sapiens genes: PAEP, PTS, MIOX, ISYNA1, PFKM

Caption: a Schematic overview of heterologous d-glucaric acid (GA) synthesis pathways in engineered Escherichia coli starting from glucose []. Red text indicates key substances in the synthesis pathway of GA. Black and bold text represent heterologous enzymes involved in the production of GA. b Sucrose is used as an alternative substrate for GA synthesis in vivo and some genes are knocked out to increase GA production. Some genes related to the consumption of GA synthesis intermediates, such as G6P, GlcA, and GA, have been knocked out. A red cross indicates that enzymes in the relevant metabolic pathway have been eliminated []. c Dynamic regulation of genes to increase GA production. The means of sending G6P to glycolysis in pink arrow is to dynamically knock-down Pfk-I, whose expression is controlled by a quorum-sensing system []. A degradation tag is fused with Pfk-I and it rapidly loses activity in the presence of SspB. The black “TF” indicates transcriptional activator protein EsaR170V. In the pathway of conversion of G6P to GA, the expression of MIOX has been dynamically controlled by a biosensor-based promoter regulated by the MI-specific sensor IpsA. The red “TF” indicates transcriptional repressor IpsA. CscA invertase, CscB sucrose permease, CscK d-fructokinase, GudD glucarate dehydratase, Ino1 myo-inositol-1-phosphate synthase, MIOX myo-inositol oxygenase, PGI phosphoglucose isomerase, Pfk-I phosphofructokinase-1, PPP pentose phosphate pathway, PTS phosphotransferase, SuhB inositol-1-monophosphatase, Udh uronate dehydrogenase, UxaC uronate isomerase, Zwf glucose-6-phosphate dehydrogenase
Paper: Cell-based and cell-free biocatalysis for the production of d-glucaric acid. Lu-Zhou Chen, et al. Biotechnol Biofuels. 2020;13:203. PMC7731778, F2
Pathway figure: Schematic overview of heterologous d-glucaric acid (GA) synthesis pathways in engineered Escherichia coli starting from glucose
